CRISPR system Cascade subunit CasE (casE, b2756, UniProt Q46897)

Organism: Escherichia coli K-12 MG1655
EC: 3.1.-.-
General function: RNA processing
Specific function: CRISPR (clustered regularly interspaced short palindromic repeat), is an adaptive immune system that provides protection against mobile genetic elements (viruses, transposable elements and conjugative plasmids). CRISPR clusters contain sequences complementary to antecedent mobile elements and target invading nucleic acids. CRISPR clusters are transcribed and processed into CRISPR RNA (crRNA).CasE is required to process the pre-crRNA into single repeat-spacer units, with an 8-nt 5'-repeat DNA tag that may help other proteins recognize the crRNA. This subunit alone will cleave pre-crRNA, as will CasCDE or CasCE; cleavage does not require divalent metals or ATP. CasCDE alone is also able to form R-loops. Partially inhibits the cleavage of Holliday junctions by YgbT (Cas1). Yields a 5'-hydroxy group and a 2',3'-cyclic phosphate terminus.A component of Cascade, which participates in CRISPR interference, the third stage of CRISPR immunity. Cascade binds both crRNA and in a sequence-specific manner negatively supercoiled dsDNA target. This leads to the formation of an R-loop in which the crRNA binds the target DNA, displacing the noncomplementary strand. Cas3 is recruited to Cascade, nicks target DNA and then unwinds and cleaves the target, leading to DNA degradation and invader neutralization.

Gene Ontology
Function: defense response to virus; endonuclease activity; hydrolase activity; protein complex; RNA binding; RNA processing